# FruR regulon

Organism: Bacillus pumilus SAFR-032
Source: RegPrecise 3
Regulator type: Transcription factor
Size: 3 genes in 1 operons
Method: comparative genomics reconstruction; positions are relative to the first gene's start codon

Regulated operons:
Operon fruR-fruK-fruA
  Sites: TGAAAGATTT-(0)-TGATAGTTAT at -117 (score 8.3); TGAATGTATT-(0)-TGATTGTTTT at -97 (score 8.8)
  fruR (BPUM_1334): Transcriptional regulator of fructose utilization, DeoR family
  fruK (BPUM_1335): 1-phosphofructokinase (EC 2.7.1.56)
  fruA (BPUM_1336): PTS system, fructose-specific IIA component (EC 2.7.1.69) / PTS system, fructose-specific IIB component (EC 2.7.1.69) / PTS system, fructose-specific IIC component (EC 2.7.1.69)

Biological process: Fructose utilization
Effector: Fructose-6-phosphate
Regulator family: DeoR
Regulator locus tag: BPUM_1334
Regulog: FruR - Bacillales
